Alk-2-enals (cpd22333) in ModelSEED biochemistry

formula C3H3OR, charge 0; SMILES */C=C/C=O

Synonyms: (2E)-fatty aldehyde; 2E-fatty aldehyde; Unsaturated-aldehydes; a 2-alkenal; an alpha,beta-unsaturated aldehyde; trans-2-enal

MetaCyc Alk-2-enals, Unsaturated-aldehydes; ChEBI 84588

Formed in:
- NAD-P-OR-NOP + n-Alkanals <=> H+ + Alk-2-enals + NADH-P-OR-NOP (rxn22056, EC 1.3.1.74)
- NADP + n-Alkanals <=> NADPH + H+ + Alk-2-enals (rxn43500, EC 1.3.1.102)
- NADP + 2,3-saturated fatty aldehyde <=> NADPH + H+ + Alk-2-enals (rxn51971)
Consumed in:
- Pyruvate + H+ + Alk-2-enals <=> CO2 + CPD-16987 (rxn47936)